Tricarboxylic acid cycle in Pseudomonas syringae pv. syringae (strain B728a)

Class: Carbohydrate metabolism

Sub-pathway: succinate from succinyl-CoA (ligase route)
Step 1 of 1: Succinate--CoA ligase [ADP-forming] subunit beta, gene sucC (Psyr_2012), UniProt Q4ZUW7, EC 6.2.1.5
  succinyl-CoA + ADP + phosphate => succinate + ATP + CoA [RHEA:17661]
  succinyl-CoA + GDP + phosphate => GTP + succinate + CoA [RHEA:22120]
  Cofactors: Mg(2+)
  Evidence for the pathway: by sequence model
